Drug: Clomocycline (INN)
KEGG drug D06885

Properties
Formula: C23H25ClN2O9
Exact mass: 508.1249
Mol weight: 508.90

Efficacy
Antibacterial, Protein biosynthesis inhibitor

Targets
30S ribosomal subunit

Pathways of the targets
Ribosome (ko03010)

Interactions
Drug interaction

Class
Antibacterial
DG01197  Tetracycline antibiotic

Classification
Anatomical Therapeutic Chemical (ATC) classification > J ANTIINFECTIVES FOR SYSTEMIC USE > J01 ANTIBACTERIALS FOR SYSTEMIC USE > J01A TETRACYCLINES > J01AA Tetracyclines > J01AA11 Clomocycline
Drug groups > Antibacterial > DG01197  Tetracycline antibiotic
Antimicrobials > Antibacterials > Protein biosynthesis inhibitor > Tetracycline

Comment
ATC code: J01AA11

Cross-references
CAS: 1181-54-0
PubChem: 49661785
ChEBI: 59589
LigandBox: D06885
NIKKAJI: J7.301F
